Etnppl mouse PMID:29217193
Organism: Mus musculus
Type: Gene Ontology causal activity model

Activities:
1. activity of Etnppl [PMID 34048714]
   occurs in: astrocyte [PMID 34048714]
   is causally upstream of or within lipid homeostasis [PMID 34048714]

2. activity of Etnppl [PMID 34048714]
   occurs in: astrocyte [PMID 34048714]
   is causally upstream of or within response to food [PMID 34048714]

3. activity of Etnppl [PMID 34048714]
   occurs in: astrocyte [PMID 34048714]
   is causally upstream of or within cellular response to glucocorticoid stimulus [PMID 34048714]

4. activity of Etnppl [PMID 34048714]
   occurs in: cerebellar cortex [PMID 34048714]
   is causally upstream of or within phospholipid transfer to membrane [PMID 34048714]

5. activity of Etnppl [PMID 34048714]
   is causally upstream of or within ceramide phosphoethanolamine catabolic process [PMID 34048714]

Gene products: Etnppl